Reaction: GMP (MNXM1101285) + GTP (MNXM1103553) + 2 H(+) (MNXM1) = P(1),P(4)-bis(5'-guanosyl) tetraphosphate (MNXM1102064) + H2O (WATER)
Mass and charge balanced.

The same reaction in each source database:
- BiGG: GMP C10H12N5O8P + GTP C10H12N5O14P3 + 2 H+ = P1,P4-Bis(5'-guanosyl) tetraphosphate + H2O H2O
- KEGG: P1,P4-Bis(5'-guanosyl) tetraphosphate + H2O <=> GTP + GMP
- MetaCyc: P1,P4-bis(5'-guanosyl) tetraphosphate + H2O => 2 H+ + GTP + GMP
- Rhea: P(1),P(4)-bis(5'-guanosyl) tetraphosphate + H2O = GMP + GTP + 2 H(+)
- SABIO-RK: H2O + P1,P4-Bis(5'-guanosyl) tetraphosphate = GTP + GMP
- ModelSEED: H2O + GppppG = GTP + H+ + GMP
- ModelSEED: GTP + H+ + GMP = H2O + GppppG
- VMH: Water + Diguanosine tetraphosphate => 2 h + GTP + GMP

Names: Gp4Ghydrolase,assymetrically; P1,P4-bis(5'-guanosyl)-tetraphosphate guanylylhydrolase; 1-P,4-P-bis(5'-nucleosyl)-tetraphosphate nucleotidohydrolase; Bis(5'-nucleosyl)-tetraphosphatase (asymmetrical); P1,P4-bis(5'-nucleosyl)-tetraphosphate nucleotidohydrolase; R01232; bis(5'-adenosyl)-tetraphosphatase; bis(5'-guanosyl)-tetraphosphatase; bis(5'-nucleosyl)-tetraphosphatase (asymmetrical); diadenosine P1,P4-tetraphosphatase; diguanosinetetraphosphatase (asymmetrical); dinucleoside tetraphosphatase; dinucleosidetetraphosphatase (asymmetrical); rxn105_x; rxn105_r
EC numbers: 3.6.1.17 (bis(5'-nucleosyl)-tetraphosphatase (asymmetrical))
Source identifiers: BiGG GP4GH1, KEGG R01232, MetaCyc 3.6.1.17-RXN, Rhea 22484, SABIO-RK 300, ModelSEED rxn00918, ModelSEED rxn32321, ModelSEED rxn32324, VMH HMR_9484
MetaNetX MNXR189108
